Murein Biosynthesis in Escherichia coli W
Subsystem of iWFL_1372, a genome-scale metabolic model of Escherichia coli W. It holds 15 reactions and 10 genes.

1. Murein polymerizing transglycosylase (MPTG)
   2 Undecaprenyl-diphospho-N-acetylmuramoyl-(N-acetylglucosamine)-L-ala-D-glu-meso-2,6-diaminopimeloyl-D-ala-D-ala [cytosol] => 2 H+ [cytosol] + Two linked disacharide pentapeptide murein units (uncrosslinked, middle of chain) [periplasm] + 2 Undecaprenyl diphosphate [cytosol]
   Genes: (mrcA and murJ) or (mrcB and murJ) or (murJ and pbpC)

2. Murein crosslinking transpeptidase 1A:(A2pm->D-ala) (periplasm) (MCTP1App)
   Two linked disacharide pentapeptide murein units (uncrosslinked, middle of chain) => D-Alanine + Two disacharide linked murein units, pentapeptide crosslinked tetrapeptide (A2pm->D-ala) (middle of chain)  (periplasm)
   Genes: ftsI or mrdA or mrcB or mrcA

3. Murein D,D-carboxypeptidase (murein5px4p) (periplasm) (MDDCP1pp), EC 3.4.16.4
   H2O + Two disacharide linked murein units, pentapeptide crosslinked tetrapeptide (A2pm->D-ala) (middle of chain) => D-Alanine + Two disacharide linked murein units, tetrapeptide corsslinked tetrapeptide (A2pm->D-ala) (middle of chain)  (periplasm)
   Genes: dacA or dacB or dacC or dacD

4. Murein L,D-carboxypeptidase (murein5px4p) (periplasm) (MLDCP1App), EC 3.4.17.13
   H2O + Two disacharide linked murein units, pentapeptide crosslinked tetrapeptide (A2pm->D-ala) (middle of chain) => D-Alanyl-D-alanine + Two disacharide linked murein units, tripeptide crosslinked tetrapeptide (A2pm->D-ala) (middle of chain)  (periplasm)

5. Murein crosslinking transpeptidase 1B:(A2pm->A2pm) (periplasm) (MCTP1Bpp)
   Two linked disacharide pentapeptide murein units (uncrosslinked, middle of chain) => D-Alanyl-D-alanine + Two disacharide linked murein units, pentapeptide corsslinked tripeptide (A2pm->A2pm) (middle of chain)  (periplasm)
   Genes: mrcB or mrcA

6. Murein L,D-carboxypeptidase (murein5px3p) (periplasm) (MLDCP3App), EC 3.4.17.13
   H2O + Two disacharide linked murein units, pentapeptide corsslinked tripeptide (A2pm->A2pm) (middle of chain) => D-Alanyl-D-alanine + Two disacharide linked murein units, tripeptide crosslinked tripeptide (A2pm->A2pm) (middle of chain)  (periplasm)

7. Murein D,D-carboxypeptidase (murein5p5p) (periplasm) (MDDCP3pp), EC 3.4.16.4
   H2O + Two linked disacharide pentapeptide murein units (uncrosslinked, middle of chain) => D-Alanine + Two linked disacharide pentapeptide and tetrapeptide murein units (uncrosslinked, middle of chain)  (periplasm)
   Genes: dacA or dacB or dacC or dacD

8. Murein D,D-carboxypeptidase (murein5p4p) (periplasm) (MDDCP4pp), EC 3.4.16.4
   H2O + Two linked disacharide pentapeptide and tetrapeptide murein units (uncrosslinked, middle of chain) => D-Alanine + Two linked disacharide tetrapeptide murein units (uncrosslinked, middle of chain)  (periplasm)
   Genes: dacA or dacB or dacC or dacD

9. Murein L,D-carboxypeptidase (murein4p4p) (periplasm) (MLDCP1Bpp), EC 3.4.17.13
   H2O + Two linked disacharide tetrapeptide murein units (uncrosslinked, middle of chain) => D-Alanine + Two linked disacharide tetrapeptide and tripeptide murein units (uncrosslinked, middle of chain)  (periplasm)

10. Murein L,D-carboxypeptidase (murein4p3p) (periplasm) (MLDCP2Bpp), EC 3.4.17.13
   H2O + Two linked disacharide tetrapeptide and tripeptide murein units (uncrosslinked, middle of chain) => D-Alanine + Two linked disacharide tripeptide murein units (uncrosslinked, middle of chain)  (periplasm)

11. Murein polymerizing transglycosylase 2 (three linked units) (MPTG2)
   Two linked disacharide pentapeptide murein units (uncrosslinked, middle of chain) [periplasm] + Undecaprenyl-diphospho-N-acetylmuramoyl-(N-acetylglucosamine)-L-ala-D-glu-meso-2,6-diaminopimeloyl-D-ala-D-ala [cytosol] => H+ [cytosol] + Three linked disacharide pentapeptide murein units (uncrosslinked, middle of chain) [periplasm] + Undecaprenyl diphosphate [cytosol]
   Genes: (mrcA and murJ) or (mrcB and murJ) or (murJ and pbpC)

12. Murein crosslinking transpeptidase 1A:(A2pm->D-ala) (periplasm) (MCTP2App)
   Three linked disacharide pentapeptide murein units (uncrosslinked, middle of chain) => 2 D-Alanine + Three disacharide linked murein units (pentapeptide crosslinked tetrapeptide (A2pm->D-ala) tetrapeptide corsslinked tetrapeptide (A2pm->D-ala)) (middle of chain)  (periplasm)
   Genes: ftsI or mrdA or mrcA or mrcB

13. Murein D,D-carboxypeptidase (murein5px4px4p) (periplasm) (MDDCP2pp), EC 3.4.16.4
   H2O + Three disacharide linked murein units (pentapeptide crosslinked tetrapeptide (A2pm->D-ala) tetrapeptide corsslinked tetrapeptide (A2pm->D-ala)) (middle of chain) => D-Alanine + Three disacharide linked murein units (tetrapeptide crosslinked tetrapeptide (A2pm->D-ala) & tetrapeptide corsslinked tetrapeptide (A2pm->D-ala)) (middle of chain)  (periplasm)
   Genes: dacA or dacB or dacC or dacD

14. Murein L,D-carboxypeptidase (murein5p5p) (periplasm) (MLDCP2App), EC 3.4.17.13
   H2O + Two linked disacharide pentapeptide murein units (uncrosslinked, middle of chain) => D-Alanyl-D-alanine + Two linked disacharide pentapeptide and tripeptide murein units (uncrosslinked, middle of chain)  (periplasm)

15. Murein D,D-carboxypeptidase (murein5p3p) (periplasm) (MDDCP5pp), EC 3.4.16.4
   H2O + Two linked disacharide pentapeptide and tripeptide murein units (uncrosslinked, middle of chain) => D-Alanine + Two linked disacharide tetrapeptide and tripeptide murein units (uncrosslinked, middle of chain)  (periplasm)
   Genes: dacA or dacB or dacC or dacD